Regulon: spo0A regulon
Organism: Bacillus subtilis 168
Source: SubtiWiki
phosphorelay response regulator
Regulator gene: response regulator, phosphorylated in response to complex YlbF/YmcA/YaaT
Function: initiation of sporulation
Locus: BSU_24220
References: PMID 14651647, 15687200

Activated targets (63):
Operon spoIIGA-sigE-sigG
  - spoIIGA (BSU_15310), Pro-SigE protease
  - sigE (BSU_15320), RNA polymerase sporulation mother cell-specific (early) sigma factor SigE
  - sigG (BSU_15330), RNA polymerase sporulation forespore-specific (late) sigma factor SigG
- comK (BSU_10420), competence transcription factor (CTF)
Operon sirA-yneF
  - sirA (BSU_17900), inhibitor of SW.3.1.1
  - yneF (BSU_17910), unknown
Operon yppD-yppE
  - yppD (BSU_22280), unknown
  - yppE (BSU_22270), unknown
- yodL (BSU_19640), modulator of [a protein] activity
Operon yfmI-yfmJ
  - yfmI (BSU_07460), unknown
  - yfmJ (BSU_07450), unknown
Operon tkmA-ptkA-ptpZ-ugd
  - tkmA (BSU_36260), modulator of PtkA activity
  - ptkA (BSU_36250), protein tyrosine kinase
  - ptpZ (BSU_36240), phosphotyrosine protein phosphatase, antagonist to PtkA
  - ugd (BSU_36230), UDP-glucose dehydrogenase
Operon sdpA-sdpB-sdpC
  - sdpA (BSU_33750), unknown
  - sdpB (BSU_33760), unknown
  - sdpC (BSU_33770), toxin, kills non-sporulating cells
- spoIIE (BSU_00640), protein serine phosphatase, septum-associated PP2C
Operon accD-accA
  - accD (BSU_29210), acetyl-CoA carboxylase (beta subunit))
  - accA (BSU_29200), acetyl-CoA carboxylase (alpha subunit))
Operon yxbC-yxbD
  - yxbC (BSU_39880), unknown
  - yxbD (BSU_39870), unknown
- spo0F (BSU_37130), phosphotransferase of the sporulation initiation phosphorelay
Operon yqxI-yqxJ
  - yqxI (BSU_25890), unknown
  - yqxJ (BSU_25880), unknown
Operon sinI-sinR
  - sinI (BSU_24600), antagonist of SinR
  - sinR (BSU_24610), transcriptional regulator (Xre family)
Operon putB-putC-putP
  - putB (BSU_03200), proline dehydrogenase (L-proline, FAD)
  - putC (BSU_03210), 1-pyrroline-5-carboxylate dehydrogenase
  - putP (BSU_03220), high affinity proline permease
Operon spoIIAA-spoIIAB-sigF
  - spoIIAA (BSU_23470), anti-anti-SigF
  - spoIIAB (BSU_23460), anti-sigma factor, protein serine kinase
  - sigF (BSU_23450), RNA polymerase forespore-specific (early) sigma factor SigF
Operon kinC-ykqA-ktrC
  - kinC (BSU_14490), two-component sensor kinase
  - ykqA (BSU_14500), unknown
  - ktrC (BSU_14510), glutamate-controlled potassium channel KtrC-KtrD, peripheric membrane component
- epr (BSU_38400), minor extracellular serine protease
- yocH (BSU_19210), peptidoglycan hydrolase
- refZ (BSU_29630), regulator of [a protein]
Operon yisK-yisL
  - yisK (BSU_10750), oxaloacetate enol-keto tautomerase, modulator of Mbl activity
  - yisL (BSU_10760), unknown
Operon yqcG-yqcF
  - yqcG (BSU_25860), LXG toxin, RNase
  - yqcF (BSU_25870), antitoxin
Operon yusE-yusD
  - yusE (BSU_32770), unknown
  - yusD (BSU_32760), unknown
Operon ykuJ-ykuK-abbA-darB-ccpC
  - ykuJ (BSU_14100), unknown
  - ykuK (BSU_14110), unknown, distantly related to RNase H
  - abbA (BSU_14120), anti-repressor
  - darB (BSU_14130), c-di-AMP binding protein
  - ccpC (BSU_14140), transcriptional repressor (LysR family)
Operon skfA-skfB-skfC-skfE-skfF-skfG-skfH
  - skfA (BSU_01910), spore killing factor
  - skfB (BSU_01920), AdoMet radical sactisynthase
  - skfC (BSU_01935), unknown
  - skfE (BSU_01950), ABC transporter (ATP-binding protein)
  - skfF (BSU_01960), ABC transporter (permease)
  - skfG (BSU_01970), unknown
  - skfH (BSU_01980), unknown
- kinA (BSU_13990), two-component sensor kinase
- racA (BSU_37030), cell division protein
Operon yerB-yerC
  - yerB (BSU_06570), unknown
  - yerC (BSU_06580), unknown
- txpA (BSU_26050), toxic peptide: transcription activation

Repressed targets (80):
Operon ftsE-ftsX
  - ftsE (BSU_35260), ABC transporter (ATP-binding protein)
  - ftsX (BSU_35250), ABC transporter (membrane protein)
Operon ylxF-fliK-flgD-flgE-swrD-fliL-fliM-fliY-cheY-fliO-fliP-fliQ-fliR-flhB-flhA-flhF-flhG-cheB-cheA-cheW-cheC-cheD-sigD-swrB
  - ylxF (BSU_16260), unknown
  - fliK (BSU_16270), flagellar hook-length control
  - flgD (BSU_16280), flagellar hook cap
  - flgE (BSU_16290), flagellar hook protein
  - swrD (BSU_16299), swarming protein
  - fliL (BSU_16300), flagellar protein required for flagellar formation, membrane protein
  - fliM (BSU_16310), flagellar C ring protein
  - fliY (BSU_16320), flagellar C ring protein
  - cheY (BSU_16330), two-component response regulator
  - fliO (BSU_16340), part of the type III CORE export apparatus
  - fliP (BSU_16350), part of the type III CORE export apparatus
  - fliQ (BSU_16360), part of the type III CORE export apparatus
  - fliR (BSU_16370), part of the type III CORE export apparatus
  - flhB (BSU_16380), part of the type III CORE export apparatus
  - flhA (BSU_16390), part of the type III CORE export apparatus
  - flhF (BSU_16400), signal recognition particle-like GTPase
  - flhG (BSU_16410), GTPase activating protein
  - cheB (BSU_16420), MCP-glutamate methylesterase / two-component response regulator-like
  - cheA (BSU_16430), two-component sensor kinase
  - cheW (BSU_16440), CheA modulator
  - cheC (BSU_16450), CheY-P phosphatase
  - cheD (BSU_16460), protein deaminase, CheC activity modulator
  - sigD (BSU_16470), RNA polymerase sigma factor SigD
  - swrB (BSU_16480), unknown
Operon dltX-dltA-dltB-dltC-dltD-dltE
  - dltX (BSU_38499), membrane microprotein
  - dltA (BSU_38500), D-alanyl-D-alanine carrier protein ligase
  - dltB (BSU_38510), D-alanine transfer from DltC to undecaprenol-phosphate
  - dltC (BSU_38520), D-alanine carrier protein
  - dltD (BSU_38530), D-alanine transfer from undecaprenol-phosphate to the poly(glycerophosphate) chain
  - dltE (BSU_38540), D-alanine transfer from undecaprenol-phosphate to the poly(glycerophosphate) chain
Operon yvyE-tagV
  - yvyE (BSU_35510), unknown
  - tagV (BSU_35520), phosphotransferase, responsible for attachment of anionic polymers to peptidoglycan
- spo0A (BSU_24220), phosphorelay response regulator
Operon parA-parB
  - parA (BSU_40970), negative regulator of SW.4.2 initiation
  - parB (BSU_40960), [a protein]-loading protein
Operon ylmD-ylmE-sepF-ylmG-ylmH
  - ylmD (BSU_15370), peptidoglycan-editing factor
  - ylmE (BSU_15380), pyridoxal phosphate-binding protein
  - sepF (BSU_15390), [a protein]-interacting protein, member of the divisome
  - ylmG (BSU_15400), unknown
  - ylmH (BSU_15410), ribosome-associated quality control factor
- abrB (BSU_00370), transcriptional regulator
Operon ykaA-pit
  - ykaA (BSU_12850), unknown
  - pit (BSU_12840), low-affinity inorganic phosphate transporter, proton symporter
Operon flgB-flgC-fliE-fliF-fliG-fliH-fliI-fliJ-ylxF-fliK-flgD-flgE-swrD-fliL-fliM-fliY-cheY-fliO-fliP-fliQ-fliR-flhB-flhA-flhF-flhG-cheB-cheA-cheW-cheC-cheD-sigD-swrB
  - flgB (BSU_16180), flagellar basal-body rod protein
  - flgC (BSU_16190), flagellar basal-body rod protein
  - fliE (BSU_16200), flagellar hook-basal body protein
  - fliF (BSU_16210), flagellar basal-body M-ring protein
  - fliG (BSU_16220), flagellar C ring protein
  - fliH (BSU_16230), flagellar assembly protein
  - fliI (BSU_16240), flagellar-specific ATPase
  - fliJ (BSU_16250), flagellar protein required for formation of basal body
Operon metS-yabD
  - metS (BSU_00380), methionyl-tRNA synthetase
  - yabD (BSU_00390), putative metal-dependent hydrolase
- rok (BSU_14240), chromosomal loop anchor
- mltG (BSU_27370), lytic tranglycosylases
Operon rocD-rocE-rocF
  - rocD (BSU_40340), ornithine transaminase
  - rocE (BSU_40330), amino acid permease
  - rocF (BSU_40320), arginase
Operon med-comZ
  - med (BSU_11300), positive regulator of comK
  - comZ (BSU_11310), unknown
Operon dnaA-dnaN
  - dnaA (BSU_00010), replication initiation protein
  - dnaN (BSU_00020), DNA polymerase  III (beta subunit), beta clamp
Operon nfrA-ywcH
  - nfrA (BSU_38110), FMN-containing NADPH-linked nitro/flavin reductase
  - ywcH (BSU_38100), unknown
Operon sweD-sweC
  - sweD (BSU_24930), cofactor of the FtsE-FtsX complex
  - sweC (BSU_24940), cofactor of the FtsE-FtsX complex
Operon rapA-phrA
  - rapA (BSU_12430), response regulator aspartate phosphatase
  - phrA (BSU_12440), phosphatase (RapA) inhibitor
- divIVA (BSU_15420), cell division initiation protein, member of the divisome
- tkt (BSU_17890), transketolase
- pdeH (BSU_31740), c-di-GMP degrading phosphodiesterase
- spoIID (BSU_36750), lytic transglycosylase
- lytE (BSU_09420), cell wall hydrolase (major autolysin),endopeptidase-type autolysin
Operon yqxD-dnaG-sigA
  - yqxD (BSU_25230), unknown
  - dnaG (BSU_25210), DNA primase
  - sigA (BSU_25200), RNA polymerase major sigma factor SigA
Operon pdxS-pdxT
  - pdxS (BSU_00110), pyridoxal-5-phosphate synthase (synthase domain)
  - pdxT (BSU_00120), pyridoxal-5-phosphate synthase (glutaminase domain)

Targets with no stated sign (1):
- surA (BSU_misc_RNA_72), annotated in RefSeq: unknown
